Organism: Caenorhabditis elegans

Components:
mdf-1 (UniProt G5EFM0)
bub-1 (Mitotic checkpoint serine/threonine-protein kinase bub-1, UniProt Q21776)
mdf-2 (UniProt Q9NGT3)
bub-3 (Mitotic checkpoint protein bub-3, UniProt Q9XWH0)

Evidence: biological system reconstruction evidence based on inference from background scientific knowledge used in manual assertion (ECO:0005547)
References: PMID 24567362

Complex: Mitotic checkpoint complex, Mad-1-Mad-2-Bub-1-Bub-3 subcomplex
Complex Portal accession: CPX-401
Also called: mdf-1-mdf-2-bub-1-bub-3 complex

This complex forms during mitosis, as a result of the activation of the spindle checkpoint. bub-3 and bub-1 are associated through the cell cycle, however, the addition of mdf-1 is cell cycle dependent. The interaction of bub-1 and mdf-1 recruits mdf-1 to unattached kinetochores during mitosis and between homologous chromosomes in early anaphase of meiosis I.

Gene Ontology: kinetochore (GO:0000776); mitotic spindle assembly checkpoint (GO:0007094)